Saccharomyces cerevisiae S288C: enzymatic reactions outside pathways, EC 1.11

Source: YeastCyc

Reactions:
- methanol + hydrogen peroxide => formaldehyde + 2 H2O (EC 1.11.1.6; RXN-14189)
   enzyme: catalase, encoded by CTT1 (YGR088W), CTA1 (YDR256C); cofactors: heme b, NADPH
- a reduced thioredoxin + hydrogen peroxide => an oxidized thioredoxin + 2 H2O (EC 1.11.1.24; RXN0-267)
   enzyme: putative thioredoxin peroxidase, encoded by SCO2 (YBR024W)
   enzyme: thioredoxin peroxidase, encoded by DOT5 (YIL010W)
- hydrogen peroxide [cytosol] + 2 reduced c-type cytochrome [cytosol] + 2 H+ [cytosol] => 2 H2O + 2 oxidized c-type cytochrome (EC 1.11.1.5; CYTOCHROME-C-PEROXIDASE-RXN)
   enzyme: cytochrome c peroxidase, encoded by CCP1 (YKR066C)
- 2 phenolic donor + hydrogen peroxide => 2 phenoxyl radical of a phenolic donor + 2 H2O (EC 1.11.1.7; PEROXID-RXN)
   enzyme: putative thioredoxin peroxidase, encoded by SCO2 (YBR024W)
   enzyme: thioredoxin peroxidase, encoded by DOT5 (YIL010W)
- ethanol + hydrogen peroxide => 2 H2O + acetaldehyde (EC 1.11.1.6; RXN66-1)
   enzyme: catalase, encoded by CTT1 (YGR088W), CTA1 (YDR256C); cofactors: heme b, NADPH
- an organic hydroperoxide + NADH + H+ => an alcohol + H2O + NAD+ (EC 1.11.1.26; R4-RXN)
   enzyme: alkyl hydroperoxide reductase, encoded by AHP1 (YLR109W)
- a reduced thioredoxin + an organic hydroperoxide => an oxidized thioredoxin + H2O + an alcohol (EC 1.11.1.24; 1.11.1.15-RXN)
   enzyme: peroxiredoxin, encoded by HYR1 (YIR037W)
   enzyme: alkyl hydroperoxide reductase, encoded by AHP1 (YLR109W)
   enzyme: thioredoxin-dependent peroxiredoxin, encoded by PRX1 (YBL064C)
   enzyme: thioredoxin peroxidase, encoded by DOT5 (YIL010W)
   enzyme: thioredoxin-peroxidase, encoded by TSA1 (YML028W), TSA2 (YDR453C)
